Organism: Escherichia coli O157:H7 (strain EC4115 / EHEC)

Member: 4-hydroxybenzoate octaprenyltransferase, gene ubiA (ECH74115_5521), UniProt B5Z181, EC 2.5.1.39
  all-trans-octaprenyl diphosphate + 4-hydroxybenzoate = 4-hydroxy-3-(all-trans-octaprenyl)benzoate + diphosphate [RHEA:27782]
  Cofactors: Mg(2+)
  Location: Cell inner membrane; Multi-pass membrane protein
  Function: Catalyzes the prenylation of para-hydroxybenzoate (PHB) with an all-trans polyprenyl group. Mediates the second step in the final reaction sequence of ubiquinone-8 (UQ-8) biosynthesis, which is the condensation of the polyisoprenoid side chain with PHB, generating the first membrane-bound Q intermediate 3-octaprenyl-4-hydroxybenzoate.
  Evidence for the pathway: by sequence model
Member: Chorismate pyruvate-lyase, gene ubiC (ECH74115_5520), UniProt B5Z180, EC 4.1.3.40
  chorismate = 4-hydroxybenzoate + pyruvate [RHEA:16505]
  Location: Cytoplasm
  Evidence for the pathway: by sequence model
Member: Ubiquinone/menaquinone biosynthesis C-methyltransferase UbiE, gene ubiE (ECH74115_5274), UniProt B5YY82, EC 2.1.1.163, 2.1.1.201
  a 2-demethylmenaquinol + S-adenosyl-L-methionine = a menaquinol + S-adenosyl-L-homocysteine + H(+) [RHEA:42640]
  a 2-methoxy-6-(all-trans-polyprenyl)benzene-1,4-diol + S-adenosyl-L-methionine = a 5-methoxy-2-methyl-3-(all-trans-polyprenyl)benzene-1,4-diol + S-adenosyl-L-homocysteine + H(+) [RHEA:28286]
  Evidence for the pathway: by sequence model
Member: Ubiquinone biosynthesis O-methyltransferase, gene ubiG (ECH74115_3366), UniProt B5YX17, EC 2.1.1.222, 2.1.1.64
  a 3-demethylubiquinol + S-adenosyl-L-methionine = a ubiquinol + S-adenosyl-L-homocysteine + H(+) [RHEA:44380]
  a 3-(all-trans-polyprenyl)benzene-1,2-diol + S-adenosyl-L-methionine = a 2-methoxy-6-(all-trans-polyprenyl)phenol + S-adenosyl-L-homocysteine + H(+) [RHEA:31411]
  Function: O-methyltransferase that catalyzes the 2 O-methylation steps in the ubiquinone biosynthetic pathway.
  Evidence for the pathway: by sequence model
Regulator: Probable protein kinase UbiB, gene ubiB (ECH74115_5276), UniProt B5YY84, EC 2.7.-.-
  Location: Cell inner membrane; Multi-pass membrane protein
  Function: Is probably a protein kinase regulator of UbiI activity which is involved in aerobic coenzyme Q (ubiquinone) biosynthesis.

Pathway: ubiquinone biosynthesis (cofactor biosynthesis) in Escherichia coli O157:H7 (strain EC4115 / EHEC).
